TNFSF4: innate immunity interactions
Curated in InnateDB. Organism: Homo sapiens.

TNFRSF4 physically interacts with TNFSF4 (physical interaction). affinity chromatography technology, PMID 8076595; x-ray crystallography, PMID 16905106